# Alphitonin + 2 H2O <=> 3,4-Dihydroxyphenylacetate + Phloroglucinol + CO2 + 2 H+
KEGG reaction R13085

[Equation]
Alphitonin + 2 H2O <=> 3,4-Dihydroxyphenylacetate + Phloroglucinol + CO2 + 2 H+

[Compounds]
- H2O (C00001, H2O)
- CO2 (C00011, CO2)
- H+ (C00080, H)
- 3,4-Dihydroxyphenylacetate (C01161, C8H8O4)
- Phloroglucinol (C02183, C6H6O3)
- Alphitonin (C22552, C15H12O7)

[Substrate-product pairs]
- 3,4-Dihydroxyphenylacetate / Alphitonin (RC03581)
- Phloroglucinol / Alphitonin (RC03582)

[Pathways]
- Degradation of flavonoids (map00946)
- Metabolic pathways (map01100)

[Comment]
- enzyme not yet characterized

[References]
- Braune A et al. Degradation of quercetin and luteolin by Eubacterium ramulus. Appl Environ Microbiol 67:5558-67 (2001) PMID:11722907
- Yang G et al. Discovery of an ene-reductase for initiating flavone and flavonol catabolism in gut bacteria. Nat Commun 12:790 (2021) PMID:33542233
